Caption: Engineering the raspberry ketone biosynthetic pathway in S. cerevisiae. a The phenylpropanoid pathway begins with the conversion of phenylalanine to p-coumaric acid via cinnamate or directly from tyrosine to p-coumaric acid (pink box). Conversion of p-coumaric acid to raspberry ketone requires three additional enzymatic steps including a condensation reaction between coumaroyl-CoA and malonyl-CoA. Heterologous production of raspberry ketone can be accomplished by the final three enzymatic reactions, if microbial cells are supplied with exogenous p-coumaric acid (blue box). The heterologous enzymes used for each reaction in this study are also listed. b Expression constructs used in this study for the production of raspberry ketone. Rigid and flexible linker sequences that were used for the protein fusions are represented by bold black lines (straight and wavy, respectively)
Paper: Heterologous production of raspberry ketone in the wine yeast Saccharomyces cerevisiae via pathway engineering and synthetic enzyme fusion. Danna Lee, et al. Microb Cell Fact. 2016;15:49. PMC4779194, Fig. 1
Pathway figure: Engineering the raspberry ketone biosynthetic pathway in S
